Pathway figure: Calcium/Calmodulin Stimulates the Autophosphorylation of Elongation Factor 2 Kinase on Thr-348 and Ser-500 to Regulate its Activity and Calcium Dependence
Paper: Calcium/Calmodulin Stimulates the Autophosphorylation of Elongation Factor 2 Kinase on Thr-348 and Ser-500 to Regulate its Activity and Calcium Dependence. Clint D. J. Tavares, et al. Biochemistry. ;51(11):2232-2245. PMC3401519, S1

Caption: Summary of the various phosphorylated residues on eEF-2K. Components are color coded as follows: ( - red) – suggested to be involved in the negative regulation of eEF-2K activity through an inhibitory phosphorylation (these sites include Ser-78, Ser-359, Ser-366 and Ser-396). Regulation through the mTOR pathway involves the phosphorylation of Ser-366 by p70 S6 kinase, and the phosphorylation of Ser-359 and Ser-78 by at least two additional unknown kinases (–). It has been postulated that the Ser-78 phosphorylation acts to hinder the binding of CaM to eEF-2K (). The cdc2-cyclin B complex has been shown to modulate eEF-2K activity via Ser-359 in a manner that is dependent on the cell cycle as well as amino acid availability, and is perhaps controlled by mTOR (). Regulation through the MAPK cascade occurs via the phosphorylation of Ser-366 by p90RSK1 in an ERK-dependent fashion (). In addition, the stress-activated protein kinases p38α and p38δ inhibit eEF2K via phosphorylation on Ser-396 (). p38δ is also known to phosphorylate eEF-2K on Ser-359 (); ( - green) – suggested to be involved in the positive regulation of eEF-2K activity through an activating phosphorylation (these sites include Ser-398 and Ser-500). Phosphorylation of Ser-398 by the energy-supply regulator AMPK is known to activate eEF-2K (). The cAMP-dependent PKA has also been shown to activate eEF-2K via a phosphorylation on Ser-500, and in the process imparts Ca2+-independent activity to the kinase (–); ( - blue) – involved in autophosphorylation of eEF-2K (these sites include Thr-348, Thr-353, Ser-445, Ser-474 and Ser-500). Of the 5 autophosphorylation sites, only Thr-348 appears to be essential for activity against its substrate. Ser-500 is an autophosphorylation site and is also known to be phosphorylated by PKA, and could be the key residue responsible for autophosphorylation-induced Ca2+-independent (CaM-dependent – this work) activity (, ). The role of the phosphorylation at Ser-377 by MAPKAP-K2 has not yet been determined ().
